Bacterial cellulose biosynthesis in Shigella flexneri

Class: Glycan metabolism

Member: Putative diguanylate cyclase DgcQ, gene dgcQ (SF2000), UniProt Q83KM9, EC 2.7.7.65
  2 GTP = 3',3'-c-di-GMP + 2 diphosphate [RHEA:24898]
  Cofactors: Mg(2+)
  Location: Cell inner membrane; Multi-pass membrane protein
  Function: Catalyzes the synthesis of cyclic-di-GMP (c-di-GMP) via the condensation of 2 GTP molecules (By similarity). Cyclic-di-GMP is a second messenger which controls cell surface-associated traits in bacteria. Involved in the regulation of cellulose production (By similarity).
  Evidence for the pathway: by similarity
